Class: transporter

Members:
1. AcetylCoA transporter: SLC33A1 (solute carrier family 33 member 1)

Target family: SLC33 acetylCoA transporter